Zfp143 (MGI:MGI:1277969)
GO-CAM causal activity model. Organism: Mus musculus.

Annotated activities:
- Zfp143 has RNA polymerase II cis-regulatory region sequence-specific DNA binding; input n-TUtca2 [PMID 14667815]